Pathway: L-isoleucine biosynthesis
Organism: Teredinibacter turnerae (strain ATCC 39867 / T7901)

Class: Amino-acid biosynthesis

Sub-pathway: L-isoleucine from 2-oxobutanoate
Step 2 of 4: Ketol-acid reductoisomerase (NADP(+)), gene ilvC (TERTU_1066), UniProt C5BQZ6, EC 1.1.1.86
  (2R)-2,3-dihydroxy-3-methylbutanoate + NADP(+) = (2S)-2-acetolactate + NADPH + H(+) [RHEA:22068]
  (2R,3R)-2,3-dihydroxy-3-methylpentanoate + NADP(+) = (S)-2-ethyl-2-hydroxy-3-oxobutanoate + NADPH + H(+) [RHEA:13493]
  Cofactors: Mg(2+)
  Function: Involved in the biosynthesis of branched-chain amino acids (BCAA). Catalyzes an alkyl-migration followed by a ketol-acid reduction of (S)-2-acetolactate (S2AL) to yield (R)-2,3-dihydroxy-isovalerate. In the isomerase reaction, S2AL is rearranged via a Mg-dependent methyl migration to produce 3-hydroxy-3-methyl-2-ketobutyrate (HMKB). In the reductase reaction, this 2-ketoacid undergoes a metal-dependent reduction by NADPH to yield (R)-2,3-dihydroxy-isovalerate.
  Evidence for the pathway: by sequence model
Step 3 of 4: Dihydroxy-acid dehydratase, gene ilvD (TERTU_0374), UniProt C5BMB1, EC 4.2.1.9
  (2R)-2,3-dihydroxy-3-methylbutanoate => 3-methyl-2-oxobutanoate + H2O [RHEA:24809]
  (2R,3R)-2,3-dihydroxy-3-methylpentanoate => (S)-3-methyl-2-oxopentanoate + H2O [RHEA:27694]
  Cofactors: [2Fe-2S] cluster, Mg(2+)
  Evidence for the pathway: by sequence model
